Category: Proximal tubule cells
Organism: Homo sapiens
Source: PanglaoDB, cell type

Members (83):
1. ABCC2, AGXT2, AK4, ALPL, AOAH, APOE, AQP1, ASL, ASS1, CACNG5, CDKN3, CLDN2, CLTRN, CRYL1, CYP2E1, DPP4, ENPEP, FAH, FBP1, FOLR1, FUT9, G6PC1, GC, GCDH, GHR, GLYAT, GNG13, GSTA2, GSTZ1, HAAO, HGD, HNF4A, HSD11B1, KHK, LRP2, MIOX, NAPSA, NME4, NOX4, O88575, OSGIN1, PCK1, PDZK1, PKHD1, PPIC, Q78JN3, Q8VCA0, Q99J94, Q9DCY0, RBP4
2. SCIN, SERPINF2, SLC13A1, SLC13A3, SLC16A9, SLC17A1, SLC17A3, SLC22A1, SLC22A12, SLC22A13, SLC22A6, SLC22A7, SLC22A8, SLC23A3, SLC34A1, SLC36A2, SLC47A1, SLC4A4, SLC5A1, SLC5A12, SLC5A2, SLC5A8, SLC6A18, SLC6A19, SLC7A13, SLC9A8, SOD3, SORD, TFF3, TGFBI, TMEM106A, TTC36, UPB1